HMGA1 (Homo sapiens): relations recorded in Comparative Toxicogenomics Database
Gene-to-gene relations here were derived automatically, often by joining two papers through a shared chemical. They need not mean that one gene acts on the other.

HMGA1 has its expression controlled by CCN1 [PMID 34405320]; FGF2 [PMID 37664457]; INS [PMID 28628672]; NAT10 [PMID 35877022]; NFATC4 [PMID 34192554]; SESN2 [PMID 34405320].
HMGA1 is affected by (-)-epigallocatechin 3-gallate [PMID 22079256, 31195006]; 17beta-estradiol [PMID 20660070, 23019147]; 2,2',4,4',5,5'-hexachlorobiphenyl [PMID 27589886]; 2,3-dimethoxynaphthalene-1,4-dione [PMID 17547211]; 2,4,6-tribromophenol [PMID 31675489]; 2,4-dibromophenyl 2,4,6-tribromophenyl ether [PMID 31675489]; 2-palmitoylglycerol [PMID 37199045]; 3,3',5,5'-tetrabromobisphenol A [PMID 31675489]; 3-isobutyl-1-methyl-7H-xanthine [PMID 28628672]; 4,4'-sulfonyldiphenol [PMID 28628672]; 4-hydroxynon-2-enal [PMID 12419474]; 4-phenylbutyric acid [PMID 14583596]; 5-azacytidine [PMID 20823114]; 8-Br-cAMP [PMID 22079614]; Arsenic Trioxide [PMID 17547211]; Bisphenol B [PMID 34186270]; CGP 52608 [PMID 28238834]; Enterolactone [PMID 19167446]; FR900359 [PMID 37730182]; N(alpha)-methyl-L-tryptophan [PMID 31054353]; N-nitrosodimethylamine [PMID 17547211]; Nicotine [PMID 16949557]; O-methyleugenol [PMID 32234424]; Resveratrol [PMID 23557933]; T-2 toxin [PMID 31863870].
HMGA1 is affected by acrolein [PMID 32699268]; aflatoxin B1 [PMID 22100608]; all-trans-retinoic acid [PMID 33167477]; alpha-pinene [PMID 32699268]; alvocidib [PMID 21239698]; antimony(0) [PMID 17547211]; aristolochic acid A [PMID 33212167]; arsenite(3-) [PMID 32076005]; benzo[a]pyrene [PMID 22228805, 27901495, 32234424]; bisphenol A [PMID 25181051, 28628672, 30903817, 33376534, 37567409]; bisphenol F [PMID 34186270]; cadmium atom [PMID 35301059]; cadmium dichloride [PMID 12160620]; caffeine [PMID 31195006, 35688186]; chromium atom [PMID 17547211]; cisplatin [PMID 27594783]; copper(II) sulfate [PMID 19549813]; coumarin [PMID 35688186]; coumestrol [PMID 19167446]; crocidolite asbestos [PMID 12839939, 17331233]; cyclosporin A [PMID 25562108, 27989131]; decabromodiphenyl ether [PMID 31675489]; dexamethasone [PMID 28628672]; dipotassium bis[mu-tartrato(4-)]diantimonate(2-) trihydrate [PMID 17547211]; ethanol [PMID 34192554, 34405320].
HMGA1 is affected by ethyl methanesulfonate [PMID 23649840]; flame retardant [PMID 27219277]; formaldehyde [PMID 23649840, 28937961]; hydrogen peroxide [PMID 12419474]; indometacin [PMID 28628672]; ivermectin [PMID 32959892]; methamphetamine [PMID 19564919, 25290377]; methyl methanesulfonate [PMID 23649840]; ozone [PMID 32699268]; paracetamol [PMID 29067470, 33387578]; pepstatin A [PMID 20660070]; perfluorononanoic acid [PMID 25812627]; perfluorooctane-1-sulfonic acid [PMID 25812627]; perfluorooctanoic acid [PMID 25812627, 27589886]; potassium chromate [PMID 22079256]; potassium dichromate [PMID 17547211]; progesterone [PMID 17404688, 20660070, 22238285, 23018184]; pterostilbene [PMID 34405320, 34474091]; quercetin [PMID 21632981, 35688186]; silicon dioxide [PMID 25895662]; sunitinib [PMID 31533062]; tert-butyl hydroperoxide [PMID 12419474, 15336504]; tetrahydropalmatine [PMID 20109541]; thimerosal [PMID 27188386]; valproic acid [PMID 29154799].
HMGA1 is affected by volatile organic compound [PMID 32699268].
HMGA1 is in a complex with RORA.